A KEGG ortholog group

[Functional classification]
- KEGG Orthology (KO) > Brite Hierarchies > Protein families: genetic information processing > Transcription factors
- Transcription factors > Prokaryotic type > Other transcription factors > Others

The ortholog described above: transcriptional antiterminator
KEGG ortholog K02531
Symbol: lacT
